MNXR100098: Glutathione-disulfide reductase (NADP), chloroplast

Reaction: glutathione disulfide (MNXM1371191) + H(+) (MNXM1) + NADPH (MNXM738702) = 2 glutathione (MNXM490899) + NADP(+) (MNXM5)
Mass and charge balanced.
Compounds:
- glutathione disulfide (MNXM1371191; chebi:58297), C20H30N6O12S2, charge -2, SMILES [NH3+][C@@H](CCC(=O)N[C@@H](CSSC[C@H](NC(=O)CC[C@H]([NH3+])C(=O)[O-])C(=O)NCC(=O)[O-])C(=O)NCC(=O)[O-])C(=O)[O-]
- H(+) (MNXM1; mnx:PROTON), H, charge 1, SMILES [H+]
- NADPH (MNXM738702; chebi:57783), C21H26N7O17P3, charge -4, SMILES NC(=O)C1=CN([C@@H]2O[C@H](COP(=O)([O-])OP(=O)([O-])OC[C@H]3O[C@@H](N4C=NC5=C4N=CN=C5N)[C@H](OP(=O)([O-])[O-])[C@@H]3O)[C@@H](O)[C@H]2O)C=CC1
- glutathione (MNXM490899; chebi:57925), C10H16N3O6S, charge -1, SMILES [NH3+][C@@H](CCC(=O)N[C@@H](CS)C(=O)NCC(=O)[O-])C(=O)[O-]
- NADP(+) (MNXM5; chebi:58349), C21H25N7O17P3, charge -3, SMILES NC(=O)C1=CC=C[N+]([C@@H]2O[C@H](COP(=O)([O-])OP(=O)([O-])OC[C@H]3O[C@@H](N4C=NC5=C4N=CN=C5N)[C@H](OP(=O)([O-])[O-])[C@@H]3O)[C@@H](O)[C@H]2O)=C1
EC numbers: 1.6.4.2 (Transferred entry: 1.8.1.7); 1.8.1.7 (glutathione-disulfide reductase); 1.8.4.2 (protein-disulfide reductase (glutathione))

The same reaction in each source database:
- BiGG GDR_nadp_h (Glutathione-disulfide reductase (NADP), chloroplast): 2 Reduced glutathione + Nicotinamide adenine dinucleotide phosphate = Oxidized glutathione + H+ + Nicotinamide adenine dinucleotide phosphate - reduced
- BiGG GTHOm (Glutathione oxidoreductase): 2 Reduced glutathione + Nicotinamide adenine dinucleotide phosphate = Oxidized glutathione + H+ + Nicotinamide adenine dinucleotide phosphate - reduced
- BiGG GTHOr (Glutathione oxidoreductase): 2 Reduced glutathione + Nicotinamide adenine dinucleotide phosphate = Oxidized glutathione + H+ + Nicotinamide adenine dinucleotide phosphate - reduced
- KEGG R00115 (glutathione:NADP+ oxidoreductase): 2 Glutathione + NADP+ <=> Glutathione disulfide + NADPH + H+
- MetaCyc GLUTATHIONE-REDUCT-NADPH-RXN: 2 glutathione + NADP+ <= glutathione disulfide + NADPH + H+
- Rhea 11740: 2 glutathione + NADP(+) = glutathione disulfide + NADPH + H(+)
- SABIO-RK 695: NADP+ + 2 Reduced glutathione = H+ + NADPH + Oxidized glutathione
- ModelSEED rxn00086 (glutathione:NADP+ oxidoreductase; GSH reductase; GSSG reductase; Glutathione reductase; Glutathione reductase (NADPH); NADPH-GSSG reductase; NADPH-glutathione reductase; NADPH:oxidized-glutathione oxidoreductase; R00115; glutathione S-reductase; glutathione oxidoreductase; glutathione reductase; glutathione reductase (NADPH); glutathione reductase (nadph); glutathione-disulfide reductase): NADP + 2 GSH = NADPH + H+ + Oxidized glutathione
- ModelSEED rxn19841 (glutathione-disulfide reductase; GLUTATHIONE-REDUCT-NADPH-RXN.d; GSH reductase; GSSG reductase; Glutathione reductase; Glutathione reductase (NADPH); NADPH-GSSG reductase; NADPH-glutathione reductase; NADPH:oxidized-glutathione oxidoreductase; glutathione S-reductase; glutathione oxidoreductase; glutathione reductase; glutathione reductase (NADPH); glutathione reductase (nadph); glutathione:NADP+ oxidoreductase): NADP + 2 GSH = NADPH + H+ + Oxidized glutathione
- ModelSEED rxn19842 (glutathione-disulfide reductase; GLUTATHIONE-REDUCT-NADPH-RXN.m; GSH reductase; GSSG reductase; Glutathione reductase; Glutathione reductase (NADPH); NADPH-GSSG reductase; NADPH-glutathione reductase; NADPH:oxidized-glutathione oxidoreductase; glutathione S-reductase; glutathione oxidoreductase; glutathione reductase; glutathione reductase (NADPH); glutathione reductase (nadph); glutathione:NADP+ oxidoreductase): NADP + 2 GSH = NADPH + H+ + Oxidized glutathione
- ModelSEED rxn32133 (Glutathione reductase (NADPH); GSH reductase; GSSG reductase; Glutathione reductase; NADPH-GSSG reductase; NADPH-glutathione reductase; NADPH:oxidized-glutathione oxidoreductase; glutathione S-reductase; glutathione oxidoreductase; glutathione reductase; glutathione reductase (NADPH); glutathione reductase (nadph); glutathione-disulfide reductase; glutathione:NADP+ oxidoreductase; rxn338_x): NADPH + H+ + Oxidized glutathione = NADP + 2 GSH
- VMH GTHO: h + Nicotinamide adenine dinucleotide phosphate - reduced + Oxidized glutathione => Nicotinamide adenine dinucleotide phosphate + 2 Reduced glutathione
- VMH GTHOm: h + Nicotinamide adenine dinucleotide phosphate - reduced + Oxidized glutathione => Nicotinamide adenine dinucleotide phosphate + 2 Reduced glutathione
- VMH GTHRD: Nicotinamide adenine dinucleotide phosphate + 2 Reduced glutathione => Nicotinamide adenine dinucleotide phosphate - reduced + h + Oxidized glutathione
